MNXR159403: 2-lysophosphatidylethanolamine O-acyl transferase (14:0/18:0)

Reaction: Phosphatidylethanolamine(14:0/18:0) (MNXM1093837) + CoA (MNXM727276) = octadecanoyl-CoA (MNXM1104352) + 1-tetradecanoyl-sn-glycero-3-phosphoethanolamine (MNXM1369092)
Not balanced or not checked.

The same reaction in each source database:
- BiGG LPEAT_MYRS_STC_sn2_c (2-lysophosphatidylethanolamine O-acyl transferase (14:0/18:0)): Coenzyme A + Phosphatidylethanolamine(14:0/18:0) = Octadecanoyl-coa + 1-Acyl-sn-glycero-3-phosphoethanolamine (n-C14:0)
